TGF-beta_super_family_signaling_pathway(canonical) ( TGF-beta_super_family_signaling_pathway(canonical) )

Organism: Homo sapiens
Source: INOH (Pathway Commons 12) P4

References, PMID: 11057902

Steps in order:

Step 1: Binding
Equation: TGF beta super family [extracellular] + Type II receptor [integral component of plasma membrane] → TGF beta super family:Type II receptor [plasma membrane]
Where:
  TGF beta super family (as a complex) = complex of TGF beta super family, TGF beta super family
  TGF beta super family: family of Homo sapiens GDF10, INHBC, TGFB1, INHBA, BMP6, BMP5, BMP3, BMP4, BMP2, INHBE, TGFB3, INHA, BMP7, BMP8B, BMP10, GDF11, MSTN, BMP15, GDF3, GDF2, GDF6, GDF7, GDF9, GDF5, TGFB2, INHBB, NODAL; Drosophila melanogaster scw
  Type II receptor (as a complex) = complex of Type II receptor, Type II receptor
  Type II receptor: any of TGFBR2, BMPR2, ACVR2B, ACVR2A, AMHR2
  TGF beta super family:Type II receptor = complex of Type II receptor, TGF beta super family
References, PMID: 16123801, 18021936
Next: step 2

Step 2: Binding
Equation: Type I receptor [integral component of plasma membrane] + TGF beta super family:Type II receptor [plasma membrane] → TGF beta superfamily:TGF beta receptor [plasma membrane]
Where:
  Type I receptor (as a complex) = complex of Type I receptor, Type I receptor
  Type I receptor: any of BMPR1B, ACVR1, TGFBR1, ACVR1B, BMPR1A, ACVRL1
  TGF beta superfamily:TGF beta receptor = complex of TGF beta super family, TGF receptor complex {form 2}
  TGF receptor complex {form 2} = complex of Type I receptor, Type II receptor
References, PMID: 16123801, 18021936
Next: step 3

Step 3: Phosphorylation
Equation: Type I receptor → Type I receptor_p
Location: integral component of plasma membrane
Catalyst: Type II receptor
Where:
  Type I receptor_p = complex of Type I receptor_p {phosphorylated}, Type I receptor_p {phosphorylated}
References, PMID: 18021936, 11752591
Next: step 4

Step 4: Binding
Equation: R-smad [cytosol] + TGF receptor complex {form 1} [integral component of plasma membrane] → TGF receptor complex:R-smad {form 2} [plasma membrane]
Where:
  R-smad: family of Homo sapiens SMAD9, SMAD5, SMAD3, SMAD1, SMAD2; Drosophila melanogaster Mad
  TGF receptor complex {form 1} = complex of Type II receptor, Type I receptor_p
  TGF receptor complex:R-smad {form 2} = complex of TGF receptor complex {form 1}, R-smad
References, PMID: 16123801, 18021936
Next: step 5

Step 5: Phosphorylation
Equation: R-smad → R-smad_pS {phosphorylated}
Location: extrinsic component of cytoplasmic side of plasma membrane
Catalyst: Type I receptor_p [integral component of plasma membrane]
Where:
  R-smad_pS: family of Homo sapiens SMAD9, SMAD5, SMAD3, SMAD1, SMAD2; Drosophila melanogaster Mad
References, PMID: 11752631, 18021936, 16123801
Next: step 6

Step 6: Dissociation
Equation: TGF receptor complex:R-smad {form 1} [plasma membrane] → R-smad_pS {phosphorylated} [cytosol] + TGF receptor complex {form 1} [integral component of plasma membrane]
Where:
  TGF receptor complex:R-smad {form 1} = complex of TGF receptor complex {form 1}, R-smad_pS {phosphorylated}
References, PMID: 16123801, 18021936
Next: step 7

Step 7: Binding
Equation: Smad4 + R-smad_pS {phosphorylated} → R-Smad:Smad4 {form 1}
Location: cytosol
Where:
  Smad4: any of SMAD4
  R-Smad:Smad4 {form 1} = complex of R-smad_pS {phosphorylated}, Smad4
References, PMID: 11752591
Next: step 8

Step 8: Translocation
Equation: R-Smad:Smad4 {form 1} [cytosol] → R-Smad:Smad4 {form 1} [nucleus]
References, PMID: 11752591
Next: step 9, step 12

Step 9: Dephosphorylation
Equation: R-smad_pS {phosphorylated} → R-smad
Location: nucleus
References, PMID: 16123801
Next: step 10

Step 10: Dissociation
Equation: R-Smad:Smad4 {form 2} → R-smad + Smad4
Location: nucleus
Where:
  R-Smad:Smad4 {form 2} = complex of Smad4, R-smad
References, PMID: 16123801
Next: step 11

Step 11: Translocation
Equation: R-smad [nucleus] → R-smad [cytosol]
References, PMID: 16123801
Next: step 4

Step 12: Binding
Equation: R-Smad:Smad4 {form 1} [nucleus] + Coactivator [nucleus] + Gene {form 2} [chromatin] → R-smad:smad4 complex:Coactivator:responsive element [nucleus]
Where:
  Coactivator: any of EP300, CREBBP, MAML3, SMARCA4, WT1, MAML1, MAML2
  Gene {form 2} = complex of cording region (IMR_0100839) (DNA), responsive element (DNA)
  responsive element (DNA): any of IGS_0000021, IGS_0000019, IGS_0000018
  R-smad:smad4 complex:Coactivator:responsive element = complex of Gene {form 2}, R-Smad:Smad4 {form 1}, Coactivator
References, PMID: 11752591

Genes (55): ACVR1, ACVR1B, ACVR2A, ACVR2B, ACVRL1, AMHR2, BMP10, BMP15, BMP2, BMP3, BMP4, BMP5, BMP6, BMP7, BMP8B, BMPR1A, BMPR1B, BMPR2, CREBBP, EP300, GDF10, GDF11, GDF2, GDF3, GDF5, GDF6, GDF7, GDF9, IGS_0000018, IGS_0000019, IGS_0000021, IMR_0100839, INHA, INHBA, INHBB, INHBC, INHBE, MAML1, MAML2, MAML3, MSTN, NODAL, SMAD1, SMAD2, SMAD3, SMAD4, SMAD5, SMAD9, SMARCA4, TGFB1, TGFB2, TGFB3, TGFBR1, TGFBR2, WT1
Drosophila melanogaster genes: Mad, scw